One subsystem of OptFlux repository model iOD907, a genome-scale metabolic model of Kluyveromyces lactis NRRL Y-1140: 1 reaction and 1 gene.

1. R07618 C4 (EnzymeN6-(dihydrolipoyl)lysine+NAD+<=>EnzymeN6-(lipoyl)lysine+NADH+H+), EC 1.8.1.4
   C00003 NAD+ + C15973_Enzyme N6-(dihydrolipoyl)lysine_C8H16NOS2R ⇌ C15972_Enzyme N6-(lipoyl)lysine_C8H14NOS2R + C00004 NADH + C00080 H+  (mitochondrial)
   Genes: LPD1_KLULA_KLLA0D11154g

Subsystem: Citrate cycle (TCA cycle) and Glycolysis / Gluconeogenesis and Pyruvate metabolism and Valine, leucine and isoleucine degradation